cnn2 (ZFIN:ZDB-GENE-030131-542)
Organism: Danio rerio
Type: Gene Ontology causal activity model

Annotated activities:
- cnn2 acts causally upstream of or within response to steroid hormone [expression pattern: PMID 28265462]
- cnn2 acts causally upstream of or within regulation of blood vessel endothelial cell migration [mutant phenotype: PMID 16317011]
- cnn2 acts causally upstream of or within regulation of MAPK cascade [mutant phenotype: PMID 16317011]